L-proline biosynthesis in Acinetobacter baumannii (strain SDF)

Class: Amino-acid biosynthesis

Sub-pathway: L-glutamate 5-semialdehyde from L-glutamate
Step 1 of 2: Glutamate 5-kinase, gene proB (ABSDF0980), UniProt B0VTQ2, EC 2.7.2.11
  L-glutamate + ATP = L-glutamyl 5-phosphate + ADP [RHEA:14877]
  Location: Cytoplasm
  Evidence for the pathway: by sequence model
Step 2 of 2: Gamma-glutamyl phosphate reductase, gene proA (ABSDF3014), UniProt B0VKT1, EC 1.2.1.41
  L-glutamate 5-semialdehyde + phosphate + NADP(+) = L-glutamyl 5-phosphate + NADPH + H(+) [RHEA:19541]
  Location: Cytoplasm
  Evidence for the pathway: by sequence model
